APBA1: pathway-derived functional interactions
Reactome functional interaction network. Organism: Homo sapiens.

- APBA1 acts on [activation] CPLX1, PPFIA1, PPFIA2, PPFIA3, PPFIA4, RAB3A, RIMS1, SLC18A2, SNAP25, STX1A, STXBP1, SYT1, TSPOAP1, UNC13B, VAMP2.
- APBA1 is functionally linked, without direction, to [same complex, shared input] APP, CASK, DLG1, GRIN1, GRIN2B, KIF17, LIN7A, LIN7B, LIN7C, NRXN1, NRXN2, NRXN3.